Automatic matches of the figure's words to Mus musculus gene names (unchecked): Br, Pd, pc

Caption: Preparation of Biaryl Thiazole-Oxazoles.
Paper: Recent Syntheses of PI3K/Akt/mTOR Signaling Pathway Inhibitors. Mark E. Welker, et al. Bioorg Med Chem. ;21(14):4063-4091. PMC3711139, F64
Pathway figure: Preparation of Biaryl Thiazole-Oxazoles
